Circadian rhythm

Organism: Oryza sativa
Source: Plant Reactome R-OSA-8933811; GO: circadian rhythm (GO:0007623)

Plants use light and dark cycles to predict environmental change and to regulate their developmental processes. They measure changes in day length using their circadian clocks and by sensing the surrounding light environment. The circadian clock is an endogenous molecular oscillator with period of approximately 24 hour. The clock itself regulates light resetting by limiting the timing of maximum responsiveness to light to specific day periods, a phenomenon commonly referred to as gating (Millar and Kay, 1996). Rice is a short day plant and uses two classes of photoreceptors, the red/far-red light sensing phytochromes (Phy) and the blue/UVA-light sensing cryptochromes (CRY), enable clock resetting to day-night cycles. Clock resetting by day length is mediated by members of the ZEITLUPE (ZTL); FLAVIN-BINDING, KELCH REPEAT, F-BOX 1 (FKF1); and LOV, KELCH PROTEIN 2 (LKP2) protein family ( Nelson et al., 2000, Schultz et al., 2001 and Somers et al., 2000). ZTL and FKF1 act as blue light receptors that interact with GIGANTEA (GI), a clock-associated protein whose accumulation is tightly controlled at both transcriptional and post-translational levels (David et al., 2006, Fowler et al., 1999, Kim et al., 2007 and Sawa et al., 2007). Indeed, blue light stabilizes the FKF-GI and ZTL-GI interactions, allowing these complexes to regulate flowering time and circadian rhythms by controlling protein stability of a floral repressor CYCLING DOF FACTOR 1 (CDF1) and a circadian oscillator component TIMING OF CAB EXPRESSION 1 (TOC1), respectively (Imaizumi et al., 2005, Kim et al., 2007, Más et al., 2003 and Sawa et al., 2007). EARLY FLOWERING 3 (ELF3) plays a pivotal role in the circadian gating pathway ( Hicks et al., 1996 and McWatters et al., 2000) thus, rhythmically inhibits the activity of the light input pathways around dusk. CONSTITUTIVE PHOTOMORPHOGENIC 1 (COP1) is also related to the control of light input to the clock, participating in the modulation of circadian rhythms and flowering. COP1 acts as a RING-type E3 ubiquitin-ligase that mediates ubiquitination and targeted degradation of positive regulators of light signal transduction in dark conditions (Yi and Deng, 2005). COP1 and ELF3 function toward GI destabilization plays an important role in the regulation of light input signaling to the clock and the control of the expression modes of flowering-time genes. There are a wide range of processes in plants that show circadian rhythms, including the movement of leaves, stomatal opening, stem elongation, metabolic processes, such as photorespiration and photosynthesis, and the expression of a large set of genes. Circadian clock plays an important role as a pacemaker for various physiological events that occur throughout the day. Several positive regulators and multiple intertwined negative-feedback loops exist in the architecture of the circadian clock.
PMID: 17420570, 25346271, 19619493, 19061637, 11402161, 11402162, 17872410, 10449579, 21079791, 14634161, 25573482

Steps (the source gives no order; links and order are inferred where one step's product is used by another):

Reaction 1: conversion of active PHYA into inactive PHYA
Equation: PfrA (PHYA) → PrA (PHYA)
Location: cytosol
Positive regulators: Far-red light
Where:
  Far-red light = photon
Followed by: step 2

Reaction 2: conversion of inactive PHYA into active PHYA
Equation: PrA (PHYA) → PfrA (PHYA)
Location: cytosol
Positive regulators: Red light
Where:
  Red light = photon
Followed by: step 3, step 1

Reaction 3: translocation of PHYA from cytosol to nucleoplasm
Equation: PfrA (PHYA) [cytosol] → PfrA (PHYA) [nucleoplasm]
Followed by: step 4

Reaction 4: Formation of PIF3:PhyA complex unde red light
Equation: PIF3 (PIL15) + PfrA (PHYA) → PIF3:PHYA
Location: nucleoplasm
Where:
  PIF3:PHYA = complex of PIF3 (PIL15), PfrA (PHYA)
Followed by: step 11

Reaction 5: conversion of active PHYB into inactive PHYB
Equation: PfrB (PHYB) → PrB (PHYB)
Location: cytosol
Positive regulators: Far-red light
Followed by: step 6

Reaction 6: conversion of inactive PHYB into active PHYB
Equation: PrB (PHYB) → PfrB (PHYB)
Location: cytosol
Positive regulators: Red light
Negative regulators: ELF3 (HD3B)
Followed by: step 7, step 5

Reaction 7: translocation of PHYB from cytosol to nucleoplasm
Equation: PfrB (PHYB) [cytosol] → PfrB (PHYB) [nucleoplasm]
PMID: 10449579
Followed by: step 8

Reaction 8: Formation of PIF3:PhyB complex under red light
Equation: PIF3 (PIL15) + PfrB (PHYB) → PIF3:PHYB
Location: nucleoplasm
Where:
  PIF3:PHYB = complex of PIF3 (PIL15), PfrB (PHYB)
Followed by: step 9

Reaction 9: Expression of LHY
Outputs: LHY (Os08g0157600)
Location: nucleoplasm
Positive regulators: PIF3:PHYB
Negative regulators: PRR95 | TOC1 (PRR1) | PRR73 | PRR37 | PRR59 (Os11g0157600)
Followed by: step 10, step 16

Reaction 10: Expression of PRR37/73
Outputs: PRR73 + PRR37
Location: nucleoplasm
Positive regulators: LHY (Os08g0157600)
Followed by: step 11, step 17, step 9

Reaction 11: Expression of CCA1
Outputs: CCA1 (Os08g0157600)
Location: nucleoplasm
Positive regulators: CK2 alpha:CK2 beta | PIF3:PHYA
Negative regulators: PRR73 | TOC1 (PRR1) | PRR59 (Os11g0157600) | PRR95 | PRR37 | CHE (Os02g0828566)
Where:
  CK2 alpha:CK2 beta = complex of CK2 beta, CK2 alpha (Os03g0763000)
  CK2 beta = any of CK2 beta (Os10g0564900), CK2 beta (Os07g0495100)
Followed by: step 13, step 12, step 14

Reaction 12: Expression of PRR1/TOC1
Outputs: TOC1 (PRR1)
Location: nucleoplasm
Positive regulators: OsGI
Negative regulators: CCA1 (Os08g0157600)
Followed by: step 11, step 13, step 9, step 27

Reaction 13: Expression of CHE
Outputs: CHE (Os02g0828566)
Location: nucleoplasm
Negative regulators: TOC1 (PRR1) | CCA1 (Os08g0157600)
Followed by: step 11

Reaction 14: Phosphorylation of CCA1
Equation: CCA1 (Os08g0157600) + ATP → ADP + Phosphorylated CCA1 (Os08g0157600)
Location: nucleoplasm
Catalyst: CK2 alpha:CK2 beta, protein serine/threonine kinase activity (EC 2.7.11.-)
Followed by: step 15

Reaction 15: Expression of ELF3
Outputs: ELF3 (HD3B)
Location: nucleoplasm
Negative regulators: Phosphorylated CCA1 (Os08g0157600)
Followed by: step 20, step 16, step 18

Reaction 16: Expression of PRR95
Outputs: PRR95
Location: nucleoplasm
Positive regulators: LHY (Os08g0157600)
Negative regulators: ELF3 (HD3B)
Followed by: step 11, step 17, step 9

Reaction 17: Expression of CDF1
Outputs: CDF1
Location: nucleoplasm
Negative regulators: PRR73 | PRR37 | PRR95 | PRR59 (Os11g0157600)
Followed by: step 25

Reaction 18: Down-regulation of circadian rhythm
Negative regulators: ELF3 (HD3B) [nucleoplasm]

Reaction 19: Activation of CRY
Outputs: CRY
Location: nucleoplasm
Positive regulators: Blue light
Where:
  CRY = any of CRY1 (Os02g0573200), CRY2 (OsCRY2)
  Blue light = photon
Followed by: step 20, step 22

Reaction 20: Binding of COP1 to ELF3
Equation: COP1 (Os02g0771100) + ELF3 (HD3B) → COP1:ELF3
Location: nucleoplasm
Negative regulators: CRY
Where:
  COP1:ELF3 = complex of COP1 (Os02g0771100), ELF3 (HD3B)
PMID: 19061637
Followed by: step 21

Reaction 21: ubiquitin mediated degradation of GI protein
Inputs: OsGI
Location: nucleoplasm
Negative regulators: COP1:ELF3
PMID: 19061637

Reaction 22: Formation of COP1:SPA1 complex
Equation: COP1 (Os02g0771100) + SPA1 (Os05g0571000) → COP1:SPA1
Location: nucleoplasm
Negative regulators: CRY
Where:
  COP1:SPA1 = complex of COP1 (Os02g0771100), SPA1 (Os05g0571000)
Followed by: step 23

Reaction 23: ubiquitin mediated degradation of HY5
Inputs: Hy5 (Os02g0203000)
Location: nucleoplasm
Negative regulators: COP1:SPA1

Reaction 24: Formation of FKF1:GI complex under blue light
Equation: FKF1 (Os11g0547000) + OsGI → FKF1:GI
Location: nucleoplasm
Catalyst: FKF1 (Os11g0547000), blue light photoreceptor activity
Where:
  FKF1:GI = complex of FKF1 (Os11g0547000), OsGI
Followed by: step 25

Reaction 25: ubiquitin mediated degradation of CDF1
Inputs: CDF1
Location: nucleoplasm
Negative regulators: FKF1:GI
PMID: 19619493, 17872410

Reaction 26: Stabilization of ZTL
Equation: ZTL + OsGI → ZTL:GI
Location: nucleoplasm
Catalyst: ZTL, blue light photoreceptor activity
Where:
  ZTL = any of ZTL (Os06g0694000), ZTL (Os02g0150800)
  ZTL:GI = complex of ZTL, OsGI
Followed by: step 27

Reaction 27: ubiquitin mediated degradation of TOC1
Inputs: TOC1 (PRR1)
Location: nucleoplasm
Negative regulators: ZTL:GI

Reaction 28: Up-regulation of circadian rhythm
Positive regulators: Short day Photoperiod | Long day Photoperiod

Genes (23): GI, HD3B, Os02g0150800, Os02g0203000, Os02g0573200, Os02g0771100, Os02g0828566, Os03g0763000, Os05g0571000, Os06g0694000, Os07g0495100, Os08g0157600, Os10g0564900, Os11g0157600, Os11g0547000, OsCRY2, PHYA, PHYB, PIL15, PRR1, PRR37, PRR73, PRR95